TRIM25: innate immunity interactions
Curated in InnateDB. Organism: Homo sapiens.

- BMI1 interacts with TRIM25 (physical association). coimmunoprecipitation, epithelial cell, prostate gland, PMID 24457600; affinity chromatography technology, PMID 24457600
- Complex of 3 interactors (physical association). anti tag coimmunoprecipitation, epithelial cell, embryonic kidney cell line, PMID 23950712
- Complex of 4 interactors (physical association). anti bait coimmunoprecipitation, epithelial cell, embryonic kidney cell line, PMID 23950712; anti tag coimmunoprecipitation, epithelial cell, hepatoma cell line, PMID 23950712
- DDX58 physically interacts with TRIM25 (physical interaction). anti tag coimmunoprecipitation, kidney cell line, PMID 17392790; gst pull down, kidney cell line, PMID 17392790; enzymatic study, PMID 17392790; pull down, PMID 17392790; enzymatic study, PMID 23209422; enzymatic study, PMID 25172487
- ESR1 physically interacts with TRIM25 (physical interaction; TRIM25 dna). anti tag coimmunoprecipitation, kidney cell line, PMID 17418098; coimmunoprecipitation, epithelial cell, breast adenocarcinoma cell line, PMID 17418098; enzymatic study, PMID 17418098; pull down, PMID 17418098
- EZH2 interacts with TRIM25 (physical association). anti bait coimmunoprecipitation, epithelial cell, prostate gland, PMID 24457600; affinity chromatography technology, PMID 24457600
- RNF2 interacts with TRIM25 (physical association). anti bait coimmunoprecipitation, epithelial cell, prostate gland, PMID 24457600; affinity chromatography technology, PMID 24457600
- SUZ12 interacts with TRIM25 (physical association). anti bait coimmunoprecipitation, epithelial cell, prostate gland, PMID 24457600; affinity chromatography technology, PMID 24457600
- TRIM25 interacts with DDX58 (physical association). pull down, kidney cell line, PMID 18948594; anti tag coimmunoprecipitation, epithelial cell, embryonic kidney cell line, PMID 20406818; pull down, fibroblast, embryonic fibroblast cell line, PMID 20818395; affinity chromatography technology, PMID 17392790; affinity chromatography technology, PMID 20406818; affinity chromatography technology, PMID 20071582; affinity chromatography technology, PMID 22114345; affinity chromatography technology, PMID 21292167; affinity chromatography technology, PMID 23264040; anti tag coimmunoprecipitation, epithelial cell, embryonic kidney cell line, PMID 23950712; bimolecular fluorescence complementation, PMID 24478431; affinity chromatography technology, PMID 23950712
- TRIM25 physically interacts with STAT1 (physical interaction; TRIM25 dna). electrophoretic mobility supershift assay, epithelial cell, cervical cancer cell line, PMID 17069755; chromatin immunoprecipitation assays, epithelial cell, cervical cancer cell line, PMID 17069755